# Citenamide (USAN/INN)
KEGG drug D03527

[Properties]
Formula: C16H13NO
Exact mass: 235.0997
Mol weight: 235.28

[Efficacy]
Anticonvulsant

[Cross-references]
CAS: 10423-37-7
PubChem: 17397660
LigandBox: D03527
NIKKAJI: J10.473F
